Organism: Rickettsia rickettsii (strain Iowa)

Sub-pathway: L-seryl-tRNA(Sec) from L-serine and tRNA(Sec)
Step 1 of 1: Serine--tRNA ligase, gene serS (RrIowa_1425), UniProt B0BV96, EC 6.1.1.11
  tRNA(Ser) + L-serine + ATP = L-seryl-tRNA(Ser) + AMP + diphosphate + H(+) [RHEA:12292]
  tRNA(Sec) + L-serine + ATP = L-seryl-tRNA(Sec) + AMP + diphosphate + H(+) [RHEA:42580]
  Location: Cytoplasm
  Function: Catalyzes the attachment of serine to tRNA(Ser). Is also able to aminoacylate tRNA(Sec) with serine, to form the misacylated tRNA L-seryl-tRNA(Sec), which will be further converted into selenocysteinyl-tRNA(Sec).
  Evidence for the pathway: by sequence model

Pathway: selenocysteinyl-tRNA(Sec) biosynthesis (aminoacyl-trna biosynthesis) in Rickettsia rickettsii (strain Iowa).
